alpha-benzoylamino-1,4-naphthoquinone
Homo sapiens, Comparative Toxicogenomics Database, MeSH C109682

Alpha-benzoylamino-1,4-naphthoquinone results in decreased secretion of protein:
- MMP2, MMP9, PLAU (PMID 15962302)
